6 reactions in ModelSEED biochemistry, ordered through shared intermediates.

1. UDP-glucose <=> UDP-galactose
  UDP-glucose 4-epimerase, rxn00214; EC 5.1.3.2; dG'0 -0.7 +/- 0.0 kcal/mol (openTECR)
2. UDP-GLUCOSE <=> UDP-galactose
  UDP-glucose epimerase, rxn27412; EC 5.1.3.2; dG'0 -0.7 +/- 0.0 kcal/mol (openTECR)
3. UTP + H+ + D-Galactose 1-phosphate <=> PPi + UDP-galactose
  UTP:alpha-D-galactose-1-phosphate uridylyltransferase, rxn00355; EC 2.7.7.10; dG'0 0.7 +/- 0.4 kcal/mol (openTECR)
4. ATP + alpha-D-Galactose <=> ADP + H+ + D-Galactose 1-phosphate
  ATP:D-galactose 1-phosphotransferase, rxn15121; EC 2.7.1.6; dG'0 -1.9 +/- 0.0 kcal/mol (openTECR)
5. UTP + H+ + D-Galactose 1-phosphate <=> PPi + UDP-D-galactopyranose
  unnamed reaction, rxn42452; EC 2.7.7.10, 2.7.7.64; dG'0 0.7 +/- 0.4 kcal/mol (openTECR)
6. UDP-glucose <=> UDP-D-galactopyranose
  unnamed reaction, rxn45945; EC 5.1.3.2; dG'0 -0.7 +/- 0.0 kcal/mol (openTECR)

The MetaCyc pathway above is D-galactose detoxification.
Classes: Detoxification; Sugar Degradation; Carbohydrate Degradation; Degradation/Utilization/Assimilation
Contained in: stachyose degradation
Contains: UDP-α-D-galactose biosynthesis